Ortholog: V-type immunoglobulin domain-containing suppressor of T-cell activation
KEGG ortholog K23268
Symbol: VSIR, VISTA

Pathways:
Cell adhesion molecules (map04514)

Genes in model organisms:
Homo sapiens (human): VSIR
Mus musculus (house mouse): Vsir
Rattus norvegicus (rat): Vsir
Danio rerio (zebrafish): vsir

References:
Wang L et al. VISTA, a novel mouse Ig superfamily ligand that negatively regulates T cell responses. J Exp Med 208:577-92 (2011) doi:10.1084/jem.20100619
Lines JL et al. VISTA is an immune checkpoint molecule for human T cells. Cancer Res 74:1924-32 (2014) doi:10.1158/0008-5472.CAN-13-1504
